MNXR203668: reaction in the MetaNetX namespace

Reaction: adenosine 3',5'-bisphosphate + an alpha-Neu5Ac-(2->3)-6-O-sulfo-beta-D-Gal-(1->4)-6-O-sulfo-beta-D-GlcNAc-(1->3)-beta-D-Gal-(1->4)-beta-D-GlcNAc-(1->3)-beta-D-Gal-(1->4)-beta-D-GlcNAc derivative = 3'-phosphoadenylyl sulfate + an alpha-Neu5Ac-(2->3)-beta-D-Gal-(1->4)-6-O-sulfo-beta-D-GlcNAc-(1->3)-beta-D-Gal-(1->4)-beta-D-GlcNAc-(1->3)-beta-D-Gal-(1->4)-beta-D-GlcNAc derivative
Not balanced or not checked.
Compounds:
- adenosine 3',5'-bisphosphate (MNXM1103458; chebi:58343), C10H11N5O10P2, charge -4, SMILES NC1=NC=NC2=C1N=CN2[C@@H]1O[C@H](COP(=O)([O-])[O-])[C@@H](OP(=O)([O-])[O-])[C@H]1O
- an alpha-Neu5Ac-(2->3)-6-O-sulfo-beta-D-Gal-(1->4)-6-O-sulfo-beta-D-GlcNAc-(1->3)-beta-D-Gal-(1->4)-beta-D-GlcNAc-(1->3)-beta-D-Gal-(1->4)-beta-D-GlcNAc derivative (MNXM1561513; chebi:232737), C53H84N4O45S2*, charge -3, SMILES [*]O[C@@H]1O[C@H](CO)[C@@H](O[C@@H]2O[C@H](CO)[C@H](O)[C@H](O[C@@H]3O[C@H](CO)[C@@H](O[C@@H]4O[C@H](CO)[C@H](O)[C@H](O[C@@H]5O[C@H](COS(=O)(=O)[O-])[C@@H](O[C@@H]6O[C@H](COS(=O)(=O)[O-])[C@H](O)[C@H](O[C@]7(C(=O)[O-])C[C@H](O)[C@@H](NC(C)=O)[C@H]([C@H](O)[C@H](O)CO)O7)[C@H]6O)[C@H](O)[C@H]5NC(C)=O)[C@H]4O)[C@H](O)[C@H]3NC(C)=O)[C@H]2O)[C@H](O)[C@H]1NC(C)=O
- 3'-phosphoadenylyl sulfate (MNXM1104555; chebi:58339), C10H11N5O13P2S, charge -4, SMILES NC1=NC=NC2=C1N=CN2[C@@H]1O[C@H](COP(=O)([O-])OS(=O)(=O)[O-])[C@@H](OP(=O)([O-])[O-])[C@H]1O
- an alpha-Neu5Ac-(2->3)-beta-D-Gal-(1->4)-6-O-sulfo-beta-D-GlcNAc-(1->3)-beta-D-Gal-(1->4)-beta-D-GlcNAc-(1->3)-beta-D-Gal-(1->4)-beta-D-GlcNAc derivative (MNXM1561512; chebi:232736), C53H85N4O42S*, charge -2, SMILES [*]O[C@@H]1O[C@H](CO)[C@@H](O[C@@H]2O[C@H](CO)[C@H](O)[C@H](O[C@@H]3O[C@H](CO)[C@@H](O[C@@H]4O[C@H](CO)[C@H](O)[C@H](O[C@@H]5O[C@H](COS(=O)(=O)[O-])[C@@H](O[C@@H]6O[C@H](CO)[C@H](O)[C@H](O[C@]7(C(=O)[O-])C[C@H](O)[C@@H](NC(C)=O)[C@H]([C@H](O)[C@H](O)CO)O7)[C@H]6O)[C@H](O)[C@H]5NC(C)=O)[C@H]4O)[C@H](O)[C@H]3NC(C)=O)[C@H]2O)[C@H](O)[C@H]1NC(C)=O

The same reaction in each source database:
- Rhea 82963: an alpha-Neu5Ac-(2->3)-beta-D-Gal-(1->4)-6-O-sulfo-beta-D-GlcNAc-(1->3)-beta-D-Gal-(1->4)-beta-D-GlcNAc-(1->3)-beta-D-Gal-(1->4)-beta-D-GlcNAc derivative + 3'-phosphoadenylyl sulfate = an alpha-Neu5Ac-(2->3)-6-O-sulfo-beta-D-Gal-(1->4)-6-O-sulfo-beta-D-GlcNAc-(1->3)-beta-D-Gal-(1->4)-beta-D-GlcNAc-(1->3)-beta-D-Gal-(1->4)-beta-D-GlcNAc derivative + adenosine 3',5'-bisphosphate + H(+)
